Reaction: 8-Thiabicyclo[3.2.1]octan-3-ol (MNXM1133039) + NADP(+) (MNXM5) = H(+) (MNXM1) + 8-thiabicyclo[3,2,1]octane-3-one (MNXM489651) + NADPH (MNXM738702)
Mass and charge balanced.

The same reaction in each source database:
- SABIO-RK: H+ + NADPH + 8-Thiabicyclo[3.2.1]octan-3-one = NADP+ + 8-Thiabicyclo[3.2.1]octan-3-ol

Names: tropinone reductase I
EC numbers: 1.1.1.206 (tropinone reductase I)
Source identifiers: SABIO-RK 15517
MetaNetX MNXR194951
